Gene set: LEIVAR_SSTF-C2_WT-R1-WT-RC-PIFQ-D/WT-D_DN
Species: Arabidopsis thaliana
Database: PlantGSEA
Description: Repressed SSTF Class 2 genes that are Repressed in WT-R1, WT-Rc and/or pifq-D relative to WT-D. (Dataset4 PubmedID:19920208)
Collection: Literature

Genes (94):
ACA8, AGP3, ANNAT1, AT1G12845, AT1G21520, AT1G31850, AT1G34510, AT1G48660, AT1G53035, AT1G56300, AT1G74490, AT2G07000, AT2G18690, AT2G20515, AT2G22900, AT2G24170, AT2G34300, AT2G46140, AT3G06035, AT3G17680, AT3G23480, AT3G46280, AT3G47540, AT3G49930, AT3G53990,
AT3G54040, AT3G57780, AT4G01700, AT4G20830, AT4G23885, AT4G25390, AT4G26010, AT4G29700, AT4G30650, AT4G30670, AT4G37530, AT4G39840, AT5G01870, AT5G04960, AT5G17850, AT5G26670, AT5G38550, AT5G38940, AT5G39410, AT5G46230, AT5G55960, ATPMEPCRB, BOA, COW1, CSD1,
CSLA02, CSLB01, CXE18, CYP83B1, ERD10, ERD3, EXPA18, G3Pp2, GA3OX1, GAD, GAPCP-1, GCH, GMD1, GPK1, GRF1, GRP7, GSTU22, HK5, IGMT5, JMJD5, LEA14, MUM2, NAC003, NRAMP3, NRS/ER,
PGL2, PIF3, PIL5, RABG3d, RD2, RGL2, RHD2, RHS13, RTNLB13, SCPL49, TI1, UDG4, UGD3, UGT72E2, VAMP713, XTH12, XTH14, XTH26, XTH5
